# L-alanyl-tRNA:undecaprenyl-diphospho-N-acetylmuramoyl-(N-acetylglucosamine)-L-alanyl-gamma-D-glutamyl-L-lysyl-D-alanyl-D-alanine N6-alanyltransferase
KEGG reaction R08779

Equation:
L-Alanyl-tRNA + Undecaprenyl-diphospho-N-acetylmuramoyl-(N-acetylglucosamine)-L-alanyl-gamma-D-glutamyl-L-lysyl-D-alanyl-D-alanine <=> tRNA(Ala) + Undecaprenyl-diphospho-N-acetylmuramoyl-(N-acetylglucosamine)-L-alanyl-gamma-D-glutamyl-L-lysyl-(L-alanyl)-D-alanyl-D-alanine

Compounds:
* L-Alanyl-tRNA (C00886, C13H22NO11PR2(C5H8O6PR)n)
* tRNA(Ala) (C01635)
* Undecaprenyl-diphospho-N-acetylmuramoyl-(N-acetylglucosamine)-L-alanyl-gamma-D-glutamyl-L-lysyl-D-alanyl-D-alanine (C05893, C94H156N8O26P2)
* Undecaprenyl-diphospho-N-acetylmuramoyl-(N-acetylglucosamine)-L-alanyl-gamma-D-glutamyl-L-lysyl-(L-alanyl)-D-alanyl-D-alanine (C17550, C97H161N9O27P2)

Substrate-product pairs:
* L-Alanyl-tRNA / tRNA(Ala) (RC00055)
* Undecaprenyl-diphospho-N-acetylmuramoyl-(N-acetylglucosamine)-L-alanyl-gamma-D-glutamyl-L-lysyl-D-alanyl-D-alanine / Undecaprenyl-diphospho-N-acetylmuramoyl-(N-acetylglucosamine)-L-alanyl-gamma-D-glutamyl-L-lysyl-(L-alanyl)-D-alanyl-D-alanine (RC00096)

Pathways:
* Peptidoglycan biosynthesis (map00550)
* Metabolic pathways (map01100)

Enzymes:
* UDP-N-acetylmuramoylpentapeptide-lysine N6-alanyltransferase (EC 2.3.2.10)

Orthologs:
* serine/alanine adding enzyme (murM, K05363)
